Relations of Homo sapiens RNF7 in PhosphoSitePlus, through Pathway Commons

RNF7 has its phosphorylation controlled by CSNK2A1 [PMID 12748192, 16874460].